16 reactions in ModelSEED biochemistry, ordered through shared intermediates.

1. rxn00260 | L-Aspartate:2-oxoglutarate aminotransferase | 2-Oxoglutarate + L-Aspartate <=> L-Glutamate + Oxaloacetate | EC 2.6.1.1; dG'0 1.1 +/- 0.1 kcal/mol (openTECR)
2. rxn00337 | ATP:L-aspartate 4-phosphotransferase | ATP + L-Aspartate <=> ADP + 4-Phospho-L-aspartate | EC 2.7.2.4; dG'0 4.6 +/- 0.0 kcal/mol (openTECR)
3. rxn01643 | L-Aspartate-4-semialdehyde:NADP+ oxidoreductase (phosphorylating) | NADP + Phosphate + L-Aspartate4-semialdehyde <=> NADPH + H+ + 4-Phospho-L-aspartate | EC 1.2.1.11; dG'0 -2.1 +/- 1.0 kcal/mol (openTECR)
4. rxn00623 | hydrogen-sulfide:NADP+ oxidoreductase | 3 NADPH + 3 H+ + Sulfite => 3 H2O + 3 NADP + H2S | EC 1.8.1.2, 1.8.2.2
5. rxn00952 | O-acetyl-L-homoserine:hydrogen sulfide S-(3-amino-3-carboxypropyl)transferase | H2S + O-Acetyl-L-homoserine => Acetate + Homocysteine | EC 2.5.1.49, 4.2.99.10
6. rxn00693 | 5-Methyltetrahydrofolate:L-homocysteine S-methyltransferase | Homocysteine + 5-Methyltetrahydrofolate => L-Methionine + Tetrahydrofolate | EC 2.1.1.13
7. rxn01301 | L-Homoserine:NAD+ oxidoreductase | NAD + L-Homoserine <=> NADH + H+ + L-Aspartate4-semialdehyde | EC 1.1.1.3; dG'0 2.8 +/- 0.0 kcal/mol (openTECR)
8. rxn01302 | L-homoserine:NADP+ oxidoreductase | NADP + L-Homoserine <=> NADPH + H+ + L-Aspartate4-semialdehyde | EC 1.1.1.3; dG'0 3.6 +/- 1.1 kcal/mol (openTECR)
9. rxn01303 | Acetyl-CoA:L-homoserine O-acetyltransferase | Acetyl-CoA + L-Homoserine => CoA + O-Acetyl-L-homoserine | EC 2.3.1.31
10. rxn17275 | PAPS reductase, thioredoxin-dependent | Adenosine 3-5-bisphosphate + H+ + Sulfite + Ox-Thioredoxin <=> 3-phosphoadenylylsulfate + Red-Thioredoxin | EC 1.8.4.8
11. rxn00361 | ATP:adenylylsulfate 3'-phosphotransferase | ATP + APS <=> ADP + 3-phosphoadenylylsulfate + H+ | EC 2.7.1.25; dG'0 -0.3 +/- 2.1 kcal/mol (dGPredictor)
12. rxn19904 | homoserine dehydrogenase | L-Homoserine + NAD-P-OR-NOP <=> H+ + L-Aspartate4-semialdehyde + NADH-P-OR-NOP | EC 1.1.1.3
13. rxn46550 | unnamed reaction | ADP + H+ => ATP + APS | EC 2.7.1.25; dG'0 -462.9 +/- 1.9 kcal/mol (dGPredictor)
14. rxn00379 | ATP:sulfate adenylyltransferase | PPi + APS => ATP + Sulfate + H+ | EC 2.7.7.4; dG'0 -11.3 +/- 0.5 kcal/mol (openTECR)
15. rxn19900 | tetrahydropteroyltriglutamate methyltransferase | Homocysteine + 5-Methyltetrahydropteroyltri-L-glutamate => L-Methionine + tetrahydropteroyl tri-L-glutamate | EC 2.1.1.14
16. rxn45139 | unnamed reaction | Homocysteine + 5-METHYL-THF-GLU-N <=> L-Methionine + THF-GLU-N | EC 2.1.1.13

The MetaCyc pathway above is superpathway of L-methionine biosynthesis (by sulfhydrylation).
Classes: L-methionine De Novo Biosynthesis; L-methionine Biosynthesis; Proteinogenic Amino Acid Biosynthesis; Amino Acid Biosynthesis
Contains: assimilatory sulfate reduction I; L-aspartate biosynthesis; L-aspartate degradation I; L-homocysteine biosynthesis; L-homoserine biosynthesis; L-methionine biosynthesis III; sulfate activation for sulfonation